The Dermaseptin (Dermaseptin) Family (TC 1.C.52)

Transporter Classification Database family. Class 1: Channels/Pores; subclass 1.C: Pore-Forming Toxins (Proteins and Peptides). Superfamily: Cecropin Superfamily.

Dermaseptins are antimicrobial peptides, synthesized by frog skin cells with activity against a broad range of organisms (Gram-positive and Gram-negative bacteria, protozoa including Leishmania and Plasmodium species, yeast, and filamentous fungi including species of Aspergillus). There are at least two subgroups of dermaseptins: group B and group S. Functional synergy is observed when different dermaseptin Ss are simultaneously present (>100 x effect). Dermaseptin S3 can be shortened from 30 aas to 16 aas without decreasing activity. These peptides permeabilize biological and artificial membranes. They may form amphipathic α-helical structures, β-structures or mixtures of these, particularly in the presence of anionic lipids. They dissipate the valinomycin-induced membrane potential in liposomes. Dermaseptin S3 inserts more deeply into anionic phospholipid liposomes than those of zwiterionic phospholipids.

Dermaseptins are similiar in sequence to other secreted peptides such as gaegurins, esculentins, brevinins temporins, ranatuerins, tryptophyllins and caerins. They also show sequence similarity with the opioid peptides, dermorphin, dermenkephalin and deltorphins. Finally, they are probably distantly related to ceratotoxins of insects, cecropins of insects (TC #1.C.17), and pleurocidins such as chrysophsin 1 (P83545) from the red sea beam (TC #1.C.62) (Bessin et al., 2004).

Skin secretions of hylid frogs show amazing levels of interspecific and intraspecific diversity and are comprised of a cocktail of genetically-related, but markedly diverse antimicrobial peptides that are grouped into a superfamily, termed the dermaseptins, comprising several families: dermaseptins (sensu stricto), phylloseptins, plasticins, dermatoxins, phylloxins, hyposins, caerins, and aureins. Dermaseptin gene superfamily evolution is characterized by repeated gene duplications and focal hypermutations of the mature peptide coding sequence, followed by positive (diversifying) selection. Nicolas and El Amri, 2008 reviewed molecular mechanisms leading to vast combinatorial peptide libraries. They also evaluated the structural and functional properties of antimicrobial peptides of the dermaseptin and plasticin families, as well as those of dermaseptin S9, an amyloidogenic peptide with antimicrobial and chemoattractant activities.

Temporins constitute a family of amphipathic alpha-helical antimicrobial peptides (AMP) and contain some of the shortest cytotoxic peptides comprised of only 10-14 residues. General characteristics of temporins parallel those of other AMP, both in terms of structural features and biophysical properties relating to their interactions with membrane lipids. Selective lipid-binding properties underlie the discrimination between target vs host cells (Mahalka and Kinnunen, 2009). Lipid-binding properties also contribute to the permeabilization of their target cell membranes. The latter functional property of AMP involves highly interdependent acidic phospholipid-induced conformational changes, aggregation, and formation of toxic oligomers in the membrane. These oligomers are subsequently converted to amyloid-type fibers, as demonstrated for temporins B and L, and dermaseptins. The amyloid state represents the generic minimum in the folding/aggregation free energy landscape, and for AMP, its formation most likely serves to detoxify the peptides, in keeping with the current consensus on mature amyloid being inert and non-toxic. This above scenario is supported by sequence analyses of temporins as well as other amphipathic alpha-helical AMP belonging to diverse families. Accordingly, sequence comparison identifies 'conformational switches', domains with equal probabilities for adopting random coil, alpha-helical and beta-sheet structures. These regions aggregate and assemble into amyloid beta-sheets. The lipid-binding properties and structural characterization lend support to the notion that the mechanism of membrane permeabilization by temporins B and L and perhaps of most AMP could be very similar to that of the paradigm amyloid forming cytotoxic peptides responsible for degenerative cell loss in prion, Alzheimer's and Parkinson's diseases, and type 2 diabetes (Mahalka and Kinnunen, 2009).

The reaction presumed to be catalyzed by Dermaseptin family members is:

Ions (in) ions (out)